PARD3-PARD6A-PRKCI complex
Canis lupus familiaris, CORUM

PAR-6 immunoprecipitates specifically contain endogenous aPKC-lambda, full-length PAR-3, and its splicing variant.

Synonyms: PAR-6-aPKC-PAR-3 complex
Functions: cell-cell junction assembly; cell junction; establishment of epithelial cell polarity
Cell line: epithelium
Purification: coimmunoprecipitation
Reference: PMID 11257119

Subunits (3):
- PARD3 (par-3 family cell polarity regulator): Par-3 family cell polarity regulator
- PARD6A (par-6 family cell polarity regulator alpha): Par-6 family cell polarity regulator alpha
- PRKCI (protein kinase C iota): Protein kinase C
